MNXR165378: reaction in the MetaNetX namespace

Reaction: phosphinic acid (MNXM1371845) [side 1] = phosphinic acid (MNXM1371845) [side 2]
Mass and charge balanced. Transport between compartments.

The same reaction in each source database:
- MetaCyc TRANS-RXN-381: phosphinate [inside] <=> phosphinate [outside]
